MNXR99421: Fatty acid biosynthesis (n-C20:0)

Reaction: CO2 (MNXM13) + Eicosanoyl-ACP (n-C20:0) (MNXM5733) + 2 NADP(+) (MNXM5) + acyl carrier protein + H2O (WATER) = Octadecanoyl-ACP (n-C18:0ACP) (MNXM3075) + carboxyacetyl-[acyl-carrier protein] (MNXM731937) + 2 NADPH (MNXM738702)
Not balanced or not checked.
Compounds:
- CO2 (MNXM13; chebi:16526), CO2, charge 0, SMILES O=C=O
- Eicosanoyl-ACP (n-C20:0) (MNXM5733; biggM:arachACP)
- NADP(+) (MNXM5; chebi:58349), C21H25N7O17P3, charge -3, SMILES NC(=O)C1=CC=C[N+]([C@@H]2O[C@H](COP(=O)([O-])OP(=O)([O-])OC[C@H]3O[C@@H](N4C=NC5=C4N=CN=C5N)[C@H](OP(=O)([O-])[O-])[C@@H]3O)[C@@H](O)[C@H]2O)=C1
- acyl carrier protein (named as in the source reaction)
- H2O (WATER; mnx:WATER), H2O, charge 0, SMILES [H]O[H]
- Octadecanoyl-ACP (n-C18:0ACP) (MNXM3075; biggM:ocdcaACP), C29H55N2O8PS*, charge -1, SMILES [*]OP(=O)([O-])OCC(C)(C)C(O)C(=O)NCCC(=O)NCCSC(=O)CCCCCCCCCCCCCCCCC
- carboxyacetyl-[acyl-carrier protein] (MNXM731937; chebi:17330), C3H3O3S*, charge 0, SMILES [*]SC(=O)CC(=O)O
- NADPH (MNXM738702; chebi:57783), C21H26N7O17P3, charge -4, SMILES NC(=O)C1=CN([C@@H]2O[C@H](COP(=O)([O-])OP(=O)([O-])OC[C@H]3O[C@@H](N4C=NC5=C4N=CN=C5N)[C@H](OP(=O)([O-])[O-])[C@@H]3O)[C@@H](O)[C@H]2O)C=CC1

The same reaction in each source database:
- BiGG FASC200ACP (Fatty acid biosynthesis (n-C20:0)): Acyl carrier protein + CO2 CO2 + H2O H2O + 2 Nicotinamide adenine dinucleotide phosphate + Eicosanoyl-ACP (n-C20:0) = 3 H+ + Malonyl-[acyl-carrier protein] + 2 Nicotinamide adenine dinucleotide phosphate - reduced + Octadecanoyl-ACP (n-C18:0ACP)
